Pld2, phospholipase D2 (Mus musculus)
=====================================

Lipid-related gene in the LIPID MAPS Proteome Database (LMP000871). Gene ID 18806. UniProt P97813.

Synonyms: PLD1C
Alternate names: phospholipase D2; choline phosphatase 2; phosphatidylcholine-hydrolyzing phospholipase D2
Map Location: 11 B3 11 42.99 cM
EC Number: 3.1.4.4
Summary: This gene is a member of the phospholipase D (PLD) superfamily. The encoded protein catalyzes the hydrolysis of phosphatidylcholine to phosphatidic acid and choline. Phosphatidic acid is an essential intracellular lipid second messenger for many signaling pathways and has been implicated in a variety of physiological processes including cytoskeletal organization and cell proliferation. A similar gene in human may also function as a guanine nucleotide exchange factor (GEF) for the small GTPase Rac2. Alternative splicing results in multiple transcript variants. [provided by RefSeq, Oct 2014]
Catalytic Activity: A phosphatidylcholine + H(2)O = choline + a phosphatidate.
Enzyme Regulation: Stimulated by phosphatidylinositol 4,5- bisphosphate. Is not responsive to either ADP-ribosylation factor- 1 (ARF-1) or GTP-binding proteins such as RHOA.
Function: May have a role in signal-induced cytoskeletal regulation and/or endocytosis.
Ptm: Phosphorylated by FGR (By similarity). Phosphorylated on Tyr- 11; most likely by EGFR. {ECO:0000250, ECO:0000269 PubMed:9837959}.
Similarity: Belongs to the phospholipase D family. {ECO:0000305}.
Similarity: Contains 1 PH domain. {ECO:0000305}.
Similarity: Contains 1 PX (phox homology) domain. {ECO:0000255 PROSITE-ProRule:PRU00147}.
Similarity: Contains 2 PLD phosphodiesterase domains. {ECO:0000255 PROSITE-ProRule:PRU00153}.
Subcellular Location: Membrane; Peripheral membrane protein.
Subunit: Interacts with PIP5K1B (By similarity). Interacts with EGFR. {ECO:0000250}.
Tissue Specificity: Ubiquitous. Highest levels in brain and lung. {ECO:0000269 PubMed:9307024}.
KEGG pathways: cAMP signaling pathway; Glutamatergic synapse; Ras signaling pathway
GO function: N-acylphosphatidylethanolamine-specific phospholipase D activity (IEA); phosphatidylinositol binding (IEA); phospholipase D activity (IDA)
GO process: G-protein coupled receptor internalization (IDA); lipid catabolic process (IEA); receptor-mediated endocytosis (IDA)
GO component: brush border membrane (IDA); endoplasmic reticulum membrane (TAS); plasma membrane (IDA)
Domains: Phospholipase D family; Phospholipase D, eukaryota; Phospholipase D-like domain; Phospholipase D/Transphosphatidylase; Phox homologous domain; Pleckstrin homology domain; Pleckstrin homology-like domain